dopamine + hexadecanoyl-CoA = N-hexadecanoyl-dopamine + CoA + H(+)
Rhea reaction RHEA:51376

Left side:
- dopamine [dopaminium(1+)]: CHEBI:59905; formula C8H12NO2, charge 1; SMILES [NH3+]CCc1ccc(O)c(O)c1
- hexadecanoyl-CoA [palmitoyl-CoA(4−)]: CHEBI:57379; formula C37H62N7O17P3S, charge -4; SMILES CCCCCCCCCCCCCCCC(=O)SCCNC(=O)CCNC(=O)[C@H](O)C(C)(C)COP(=O)([O-])OP(=O)([O-])OC[C@H]1O[C@@H](n2cnc3c(N)ncnc32)[C@H](O)[C@@H]1OP(=O)([O-])[O-]
Right side:
- N-hexadecanoyl-dopamine [N-palmitoyl dopamine]: CHEBI:134058; formula C24H41NO3, charge 0; SMILES CCCCCCCCCCCCCCCC(=O)NCCc1ccc(O)c(O)c1
- CoA [coenzyme A(4−)]: CHEBI:57287; formula C21H32N7O16P3S, charge -4; SMILES CC(C)(COP(=O)([O-])OP(=O)([O-])OC[C@H]1O[C@@H](n2cnc3c(N)ncnc32)[C@H](O)[C@@H]1OP(=O)([O-])[O-])[C@@H](O)C(=O)NCCC(=O)NCCS
- H(+) [hydron]: CHEBI:15378; formula H, charge 1; SMILES [H+]
Reaction SMILES (left to right): [NH3+]CCC1=CC=C(O)C(O)=C1.CCCCCCCCCCCCCCCC(=O)SCCNC(=O)CCNC(=O)[C@H](O)C(C)(C)COP(=O)([O-])OP(=O)([O-])OC[C@H]1O[C@@H](N2C=NC3=C2N=CN=C3N)[C@H](O)[C@@H]1OP(=O)([O-])[O-]>>CCCCCCCCCCCCCCCC(=O)NCCC1=CC(O)=C(O)C=C1.CC(C)(COP(=O)([O-])OP(=O)([O-])OC[C@H]1O[C@@H](N2C=NC3=C2N=CN=C3N)[C@H](O)[C@@H]1OP(=O)([O-])[O-])[C@@H](O)C(=O)NCCC(=O)NCCS.[H+]
Status: approved, chemically balanced.
Specific form of: dopamine + a fatty acyl-CoA = an N-(fatty acyl)-dopamine + CoA + H(+) (RHEA:86415)

Enzymes curated in Swiss-Prot (2 proteins, 1 organisms):
- Drosophila melanogaster (Fruit fly): speck, Arylalkylamine N-acetyltransferase 1 (Q94521; physiological direction left-to-right; experimental; PMID:25406072); AANATL2, Arylalkylamine N-acetyltransferase-like 2 (Q9VMG0; physiological direction left-to-right; experimental; PMID:24444601)

Literature: PMID:24444601
